V-type proton ATPase subunit G 1 (gene ATP6V1G1, UniProt Q862Z6, HMDBP14108); also called V-ATPase subunit G 1, Vacuolar proton pump subunit G 1

Organism: Pan troglodytes
Specific function: Subunit of the V1 complex of vacuolar(H+)-ATPase (V-ATPase), a multisubunit enzyme composed of a peripheral complex (V1) that hydrolyzes ATP and a membrane integral complex (V0) that translocates protons (By similarity). V-ATPase is responsible for acidifying and maintaining the pH of intracellular compartments and in some cell types, is targeted to the plasma membrane, where it is responsible for acidifying the extracellular environment (By similarity). In aerobic conditions, involved in intracellular iron homeostasis, thus triggering the activity of Fe(2+) prolyl hydroxylase (PHD) enzymes, and leading to HIF1A hydroxylation and subsequent proteasomal degradation (By similarity).
Domains: V-ATPase_G (PF03179)

Associated metabolites
Prolyl

Gene Ontology
Biological process: proton transmembrane transport
Cellular component: vacuolar proton-transporting V-type ATPase complex; cytosol; plasma membrane
Molecular function: ATPase-coupled transmembrane transporter activity

References
PMID 12493009, PMID 12799463